Drug: Pentobarbital (USP/INN)
KEGG drug D00499
Also called: Nembutal (TN)

## Properties
* Formula: C11H18N2O3
* Exact mass: 226.1317
* Mol weight: 226.27

## Efficacy
* Sedative-hypnotic

## Pathways of the targets
* Neuroactive ligand-receptor interaction (hsa04080)
* GABAergic synapse (hsa04727)

## Class
* Neuropsychiatric agent
* DG01837  Barbiturate sedative-hypnotics
* DG01567  GABA-A receptor agonist

## Classification
* Anatomical Therapeutic Chemical (ATC) classification > N NERVOUS SYSTEM > N05 PSYCHOLEPTICS > N05C HYPNOTICS AND SEDATIVES > N05CA Barbiturates, plain > N05CA01 Pentobarbital
* Drug groups > Neuropsychiatric agent > DG01837  Barbiturate sedative-hypnotics > DG00915  Pentobarbital
* Drug groups > Neuropsychiatric agent > DG01567  GABA-A receptor agonist > DG00915  Pentobarbital
* Target-based classification of drugs > Ion channels > Ligand-gated ion channels > GABA (ionotropic) > GABR
* Narcotics and psychotropics in Japan [br08308.html] > Psychotropics by Control Act Article 2 Table 31 (10 substances)

## Comment
* Barbiturates
* Same as: C07422
* ATC code: N05CA01
* Chemical structure group: DG00915
* Product (DG00915): D00500<US> D02253<JP>

## Cross-references
* CAS: 76-74-4
* PubChem: 7847565
* LigandBox: D00499
* NIKKAJI: J4.552G
